L-Arabinono-1,4-lactone
KEGG compound C01114
Also called: L-Arabonolactone

Properties:
* Formula: C5H8O5
* Exact mass: 148.0372
* Mol weight: 148.11

Reactions:
* L-Arabinose + NAD+ <=> L-Arabinono-1,4-lactone + NADH + H+ (R01757, EC 1.1.1.376, 1.1.1.46)
* L-Arabinono-1,4-lactone + H2O <=> L-Arabinonate (R02526, EC 3.1.1.15)
* L-Arabinose + NADP+ <=> L-Arabinono-1,4-lactone + NADPH + H+ (R10787, EC 1.1.1.376)
* alpha-L-Arabinopyranose + NAD+ <=> L-Arabinono-1,4-lactone + NADH + H+ (R12971, EC 1.1.1.376)
* alpha-L-Arabinopyranose + NADP+ <=> L-Arabinono-1,4-lactone + NADPH + H+ (R12972, EC 1.1.1.376)

Pathways:
* Ascorbate and aldarate metabolism (map00053)
* Metabolic pathways (map01100)

Cross-references:
* CAS: 51532-86-6
* PubChem: 4346
* ChEBI: 17100
* J-GLOBAL: J1.782.210A
